Abcb1a (MGI:MGI:97570)
Organism: Mus musculus
Type: Gene Ontology causal activity model

Annotated activities:
- Abcb1a has ATP hydrolysis activity [direct assay: PMID 11741934]
- Abcb1a acts causally upstream of or within xenobiotic detoxification by transmembrane export across the plasma membrane [direct assay: PMID 11741934]
Other statements:
- Abcb1a (located in intercellular canaliculus) [direct assay: PMID 12068294]